Data on one enzyme class from the literature (BRENDA) (part 2 of 2)
Reaction: (R)-mevalonate + CoA + 2 NAD+ = 3-hydroxy-3-methylglutaryl-CoA + 2 NADH + 2 H+

Expression:
- up-regulated (during myoblast differentiation, insulin-induced increase in protein levels is detected after 6 h, remains constant up to 16 h, and then decreases below control levels at 72 h after insulin addition); Rattus norvegicus [Martini 2009]
- up-regulated (mRNA levels of HMG-CoA-R are increased significantly in both primary and recurrent pterygia by 4.2fold and 3.6fold respectively, compared with normal conjunctiva. Concomitantly, there is a significant increase of LDL-R mRNA levels of 4.1fold in primary pterygia and 2.7fold in recurrent pterygium, compared with the control normal conjunctiva); Homo sapiens [Yu 2009]

Localisation:
- found predominantly in vesicle-like structures; Medicago truncatula [Kevei 2007]
- cytosol; Mycobacterium sp., Pseudomonas mevalonii [Fimognari 1965, Bensch 1970, Jordan-Starck 1989a]
- endoplasmic reticulum (membrane-bound); Mesocricetus auratus [Sato 1993]

Source tissue:
- brain (results show that docosahexaenoic acid ethyl ester enhances brain HMG-CoA reductase activity in aged mice); Mus musculus [Shirai 2007]
- conjunctiva; Homo sapiens [Yu 2009]
- Hep-G2 cell; Homo sapiens [Lammi 2019]
- L-1210 cell; Mus musculus [Perchellet 2009]
- L-6 myoblast cell; Rattus norvegicus [Martini 2009]
- liver; Mus musculus [Shirai 2007, Slotta 2009]
- muscle; Rattus norvegicus [Martini 2009]
- pterygium (primary and reccurent pterygium); Homo sapiens [Yu 2009]
- root; Medicago truncatula [Kevei 2007]
- root nodule; Medicago truncatula [Kevei 2007]
- trophoblast (human trophoblast cell line (JAR) infected with Chlamydia trachomatis reveal a decrease in cellular cholesterol and a down regulation of HMG-CoA reductase); Homo sapiens [Azenabor 2007]

Post-translational modification:
- some minor oxidation of Met residues is detected in the trypsin-digested protein, particularly at Met343 and Met345, but no other significant post-translational modification of the enzyme could be detected; Burkholderia cenocepacia [Schwarz 2014]
- phosphoprotein (near the C-terminus); Mesocricetus auratus [Sato 1993]

Variants:
- decreasing HMGR1 expression in Medicago truncatula transgenic roots by RNA interference leads to a dramatic decrease in nodulation, confirming that HMGR1 is essential for nodule development; Medicago truncatula [Kevei 2007]
- using Medicago truncatula NORK, a receptor-like kinase, as bait in a yeast two-hybrid assay, Mt HMGR1 is identified as a NORK interacting partner. Mutagenesis and deletion analysis show that this interaction requires the cytosolic active kinase domain of NORK and the cytosolic catalytic domain of HMGR1; Medicago truncatula [Kevei 2007]
- C156/296 A (fully active, resistant to N-ethylmaleimide); Pseudomonas mevalonii [Jordan-Starck 1989b]
- C156A (fully active, resistant to N-ethylmaleimide); Pseudomonas mevalonii [Jordan-Starck 1989b]
- C296A (fully active); Pseudomonas mevalonii [Jordan-Starck 1989b]
- D146A (6670-fold more specific for NADP+ than wild-type); Pseudomonas mevalonii [Friesen 1996]
- D146A/L148K (72200-fold more specific for NADP+ than wild-type); Pseudomonas mevalonii [Friesen 1996]
- D146A/L148R (83300-fold more specific for NADP+ than wild-type); Pseudomonas mevalonii [Friesen 1996]
- D146A/Q147K (no activity with NADP+ as cofactor); Pseudomonas mevalonii [Friesen 1996]
- D146A/T192K (no activity with NADP+ as cofactor); Pseudomonas mevalonii [Friesen 1996]
- D146A/T192R (no activity with NADP+ as cofactor); Pseudomonas mevalonii [Friesen 1996]
- D146G (1170-fold more specific for NADP+ than wild-type); Pseudomonas mevalonii [Friesen 1996]
- D146G/L148K (55600-fold more specific for NADP+ than wild-type); Pseudomonas mevalonii [Friesen 1996]
- D146G/L148R (no activity with NADP+ as cofactor); Pseudomonas mevalonii [Friesen 1996]
- D146G/T192K (3170-fold more specific for NADP+ than wild-type); Pseudomonas mevalonii [Friesen 1996]
- D146G/T192R (4500-fold more specific for NADP+ than wild-type); Pseudomonas mevalonii [Friesen 1996]
- D146N (no activity with NADP+ as cofactor); Pseudomonas mevalonii [Friesen 1996]
- D146S (no activity with NADP+ as cofactor); Pseudomonas mevalonii [Friesen 1996]
- H381A (6% of wild-type activity); Pseudomonas mevalonii [Darnay 1992]
- H381K; Pseudomonas mevalonii [Rogers 1997]
- H381K (45% of wild-type activity at pH 11); Pseudomonas mevalonii [Darnay 1992]
- H381N; Pseudomonas mevalonii [Rogers 1997]
- H381N (16% of wild-type activity); Pseudomonas mevalonii [Darnay 1992]
- H381Q; Pseudomonas mevalonii [Rogers 1997]
- H381Q (23% of wild-type activity); Pseudomonas mevalonii [Darnay 1992]
- S871A (150% of wild-type activity in 50 mM KCl); Mesocricetus auratus [Sato 1993]

Subunits:
- the enzyme might exist as trimer, and forms oligomers of trimers, overview; Burkholderia cenocepacia [Schwarz 2014]
- hexamer; Burkholderia cenocepacia [Peacock 2019]
- hexamer (3alpha2, XSA); Pseudomonas mevalonii [Lawrence 1995, Rogers 1997]
- homotrimer (3 * 48000, recombinant His6-tagged enzyme, SDS-PAGE, 3 * 47458, sequence calculation and mass spectrometry); Burkholderia cenocepacia [Schwarz 2014]
- tetramer (alpha4, 4 * 43000, SDS-PAGE); Pseudomonas mevalonii [Gill 1985]

Molecular weight:
- 118000 Da (gel filtration); Burkholderia cenocepacia [Schwarz 2014]
- 178000 Da (gel filtration); Pseudomonas mevalonii [Gill 1985]
- 270000 Da (SDS-PAGE); Pseudomonas mevalonii [Rodwell 1981]
- 270100 Da (sedimentation equilibrium centrifugation); Pseudomonas mevalonii [Rogers 1997]
- 43000 Da (alpha4, 4 * 43000, SDS-PAGE); Pseudomonas mevalonii [Gill 1985]
- 45540 Da (amino acid composition); Pseudomonas mevalonii [Beach 1989, Rogers 1997]
- 48000 Da; Burkholderia cenocepacia [Schwarz 2014]

pH optimum:
- 10 (H381A mutant, oxidative acylation of mevalonate); Pseudomonas mevalonii [Darnay 1992]
- 10.5 (H381Q mutant, oxidative acylation of mevalonate); Pseudomonas mevalonii [Darnay 1992]
- 11 (H381K mutant, oxidative acylation of mevalonate); Pseudomonas mevalonii [Darnay 1992]
- 6 (oxidative acylation of mevalonate with NADP+ as cofactor); Pseudomonas mevalonii [Lawrence 1995]
- 7.1 (assay conditions); Mycobacterium sp., Pseudomonas mevalonii [Fimognari 1965, Rodwell 1981]
- 7.2 (assay at); Mus musculus [Shirai 2007]
- 7.9 (assay at, both reaction directions); Delftia acidovorans, Pseudomonas mevalonii, Bordetella petrii [Ma 2011]
- 8.1 (oxidative acylation of mevalonate); Pseudomonas mevalonii [Gill 1985]
- 8.3; Burkholderia cenocepacia [Peacock 2019]
- 9 (oxidative acylation of mevalonate); Pseudomonas mevalonii [Darnay 1992, Lawrence 1995]
- 9.2-9.6 (oxidative acylation of mevalonate); Pseudomonas mevalonii [Bensch 1970, Rodwell 1981]
- 9.5 (H381N mutant, oxidative acylation of mevalonate); Pseudomonas mevalonii [Darnay 1992]

Temperature optimum:
- 30 °C; Pseudomonas mevalonii [Rodwell 1981]
- 30 °C (assay at, both reaction directions); Delftia acidovorans, Pseudomonas mevalonii, Bordetella petrii [Ma 2011]
- 37 °C (assay at); Mus musculus [Shirai 2007]
- 40 °C (oxidative acylation of mevalonate); Pseudomonas mevalonii [Gill 1985]

Stability:
- 20 mM N-ethylmaleimide, 50 min, 12% activity; Pseudomonas mevalonii [Jordan-Starck 1989a]
- 4-vinylpyridine, 20 min, 0°C, 76% activity; Pseudomonas mevalonii [Gill 1985]
- 5,5'-dithiobis(2-nitrobenzoic acid), 20 min, 0°C, 20% activity; Pseudomonas mevalonii [Gill 1985]
- diethyl polycarbonate causes loss of activity; Pseudomonas mevalonii [Darnay 1992]
- dithiothreitol causes loss of activity; Pseudomonas mevalonii [Bensch 1970]
- EDTA causes loss of activity; Pseudomonas mevalonii [Bensch 1970]
- N-ethylmaleimide, 20 min, 0°C, 0% activity; Pseudomonas mevalonii [Gill 1985]
- p-hydroxymercuribenzoate, 20 min, 0°C, 19% activity; Pseudomonas mevalonii [Gill 1985]
- stable to quick freezing and boiling; Mesocricetus auratus [Sato 1993]

Storage:
- -180°C, 400 mM KCl, 12 months; Pseudomonas mevalonii [Jordan-Starck 1989a]
- -180°C, 400 mM KCl, 24 months; Pseudomonas mevalonii [Rogers 1997]
- -20°C stable to repeated freezing and thawing; Pseudomonas mevalonii [Fimognari 1965]
- -20°C unstable to repeated freezing and thawing; Mycobacterium sp. [Fimognari 1965]
- 0°C, 10 hours, 5% loss of activity; Pseudomonas mevalonii [Gill 1985]

Crystal structure:
- 3 A resolution, 3 dimers packed along three-fold crystallographic axis, hexamer; Pseudomonas mevalonii [Lawrence 1995]
- apoenzyme, sitting drop vapor diffusion method, using 100 mM Bis-Tris (pH 5.5), 600 mM lithium sulfate, and 18% (w/v) PEG 3350. Mevalonate-bound enzyme, sitting drop vapor diffusion method, using 100 mM Bis-Tris (pH 6.5), 600 mM lithium sulfate, and 19% (w/v) PEG 3350. NADH-bound enzyme, sitting drop vapor diffusion method, using 100 mM sodium citrate (pH 5.0), 500 mM ammonium sulfate, and 600 mM lithium sulfate; Delftia acidovorans [Ragwan 2018]
- enzyme in the hexameric state bound to coenzyme A and ADP, hanging drop vapor diffusion method, using 0.2 M potassium acetate (pH 7.5) and 20% (w/v) PEG 3350; Burkholderia cenocepacia [Peacock 2019]
- wild-type and mutants, H381A, H381N, H381K, H381Q, 3 A resolution; Pseudomonas mevalonii [Darnay 1992, Rogers 1997]

Cloning:
- BcHMGR is encoded by a gene between bases 588787 and 590073 on chromosome 2 of the Burkholderia cenocepacia genome, severe rare codon issues occur resulting in truncation products at 23 kD and 35 kD in addition to the expected size of 47.3 kD, successful recombinant expression of His6-tagged enzyme in Escherichia coli; Burkholderia cenocepacia [Schwarz 2014]
- expressed in COS-M6a, monkey; Mesocricetus auratus [Sato 1993]
- expressed in Escherichia coli; Pseudomonas mevalonii [Jordan-Starck 1989a, Jordan-Starck 1989b]
- expressed in Escherichia coli BL21; Pseudomonas mevalonii [Darnay 1992, Friesen 1996]
- expressed in Escherichia coli BL21(DE3) cells; Delftia acidovorans [Ragwan 2018]
- expressed in Escherichia coli JM103; Pseudomonas mevalonii [Beach 1989]
- expressed in Saccharomyces cerevisiae strain SE5; Ruegeria pomeroyi [Li 2020]
- expressed in UT-2, CHO-cells; Mesocricetus auratus [Sato 1993]
- expression in Catharanthus roseus, the hairy roots with higher levels of soluble enzyme, clone 19, have a lower alkaloid and higher sterol content. By contrast, the clone with nonsoluble enzyme activity, clone 236, has a higher alkaloid and lower sterol content; Mesocricetus auratus [Ayora-Talavera 2002]

Purification:
- Ni-NTA column chromatography; Delftia acidovorans [Ragwan 2018]
- recombinant His6-tagged enzyme by nickel affinity chromatography and gel filtration; Burkholderia cenocepacia [Schwarz 2014]

Renaturation:
- after inactivation with diethyl polycarbonate addition of hydroxylamine restores 50% of activity; Pseudomonas mevalonii [Darnay 1992]

Application:
- medicine (in endotoxemic mice, leukocyte infiltration in the liver is significantly elevated. Simvastatin significantly reduces endotoxin-induced hepatocellular damage and apoptosis. Hepatic accumulation of leukocytes is attenuated by simvastatin. Co-administration of mevalonate abolishes the protective effects of simvastatin on endotoxin-provoked increases in serum alanine transferase and serum alanine transferase as well as leukocyte recruitment); Mus musculus [Slotta 2009]
- medicine (pterygium has an altered metabolism of cholesterol, namely increased LDL-R and HMG-CoA-R mRNAs. Both genes may play important roles in the pathogenesis of pterygium); Homo sapiens [Yu 2009]
- medicine (target enzyme for chemotherapy of hypercholesterolemias); Pseudomonas mevalonii [Rogers 1997]

Enzyme: EC 1.1.1.88: hydroxymethylglutaryl-CoA reductase.
Names used:
- 3-hydroxy-3-methylglutaryl CoA reductase 1; Medicago truncatula [Kevei 2007]
- 3-hydroxy-3-methylglutaryl coenzyme A reductase; Burkholderia cenocepacia, Delftia acidovorans, Homo sapiens [Schwarz 2014, Ragwan 2018, Lammi 2019]
- 3-hydroxy-3-methylglutaryl-CoA reductase; Homo sapiens [Lammi 2019]
- 3-hydroxy-3-methylglutaryl-coenzyme-A reductase; Ruegeria pomeroyi [Li 2020]
- HMG-CoA reductase; Homo sapiens, Mus musculus, Delftia acidovorans, Pseudomonas mevalonii, Bordetella petrii, Burkholderia cenocepacia, Ruegeria pomeroyi [Azenabor 2007, Shirai 2007, Ma 2011, Schwarz 2014, Ragwan 2018, Peacock 2019, Li 2020]
- HMGCoAR; Homo sapiens [Lammi 2019]
- HMGR; Burkholderia cenocepacia, Delftia acidovorans [Schwarz 2014, Ragwan 2018, Peacock 2019]
- Mt HMGR1; Medicago truncatula [Kevei 2007]
- mvaA; Delftia acidovorans [Ragwan 2018]
- NADH-dependent HMG-CoA reductase; Delftia acidovorans, Pseudomonas mevalonii, Bordetella petrii [Ma 2011]
- NADH-HMGR; Ruegeria pomeroyi [Li 2020]

References:
[Fimognari 1965] Fimognari, G.M.; Rodwell, V.W. Substrate-competitive inhibition of bacterial mevalonate:nicotinamide-adenine dinucleotide oxidoreductase (acylating CoA) (1965), Biochemistry, 4, 2086-2090.
[Bensch 1970] Bensch, W.R.; Rodwell, V.W. Purification and properties of 3-hydroxy-3-methylglutaryl coenzyme A reductase from Pseudomonas (1970), J. Biol. Chem., 245, 3755-3762.
[Rodwell 1981] Rodwell, V.W.; Bensch, W.R. S-3-Hydroxy-3-methylglutaryl-CoA reductase from Pseudomonas (1981), Methods Enzymol., 71, 480-486.
[Gill 1985] Gill, J.F.; Beach, M.J.; Rodwell, V.W. Mevalonate utilization in Pseudomonas sp. M. Purification and characterization of an inducible 3-hydroxy-3-methylglutaryl coenzyme A reductase (1985), J. Biol. Chem., 260, 9393-9398.
[Jordan-Starck 1989a] Jordan-Starck, T.C.; Rodwell, V.W. Pseudomonas mevalonii 3-hydroxy-3-methylglutaryl-CoA reductase. Characterization and chemical modification (1989), J. Biol. Chem., 264, 17913-17918.
[Jordan-Starck 1989b] Jordan-Starck, T.C.; Rodwell, V.W. Role of cysteine residues in Pseudomonas mevalonii 3-hydroxy-3-methylglutaryl-CoA reductase. Site-directed mutagenesis and characterization of the mutant enzymes (1989), J. Biol. Chem., 264, 17919-17923.
[Beach 1989] Beach, M.J.; Rodwell, V.W. Cloning, sequencing, and overexpression of mvaA, which encodes Pseudomonas mevalonii 3-hydroxy-3-methylglutaryl coenzyme A reductase (1989), J. Bacteriol., 171, 2994 - 3001.
[Darnay 1992] Darnay, B.G.; Wang, Y.; Rodwell, V.W. Identification of the catalytically important histidine of 3-hydroxy-3-methylglutaryl-coenzyme A reductase (1992), J. Biol. Chem., 267, 15064-15070.
[Sato 1993] Sato, R.; Goldstein, J.L.; Brown, M.S. Replacement of serine-871 of hamster 3-hydroxy-3-methylglutaryl-CoA reductase prevents phosphorylation by AMP-activated kinase and blocks inhibition of sterol synthesis induced by ATP depletion (1993), Proc. Natl. Acad. Sci. USA, 90, 9261-9265.
[Lawrence 1995] Lawrence, C.M.; Rodwell, V.W.; Stauffacher, C.V. Crystal structure of Pseudomonas mevalonii HMG-CoA reductase at 3.0 Angstrom resolution (1995), Science, 268, 1758-1762.
[Friesen 1996] Friesen, J.A.; Lawrence, C.M.; Stauffacher, C.V.; Rodwell, V.W. Structural determinants of nucleotide coenzyme specificity in the distinctive dinucleotide binding fold of HMG-CoA reductase from Pseudomonas mevalonii (1996), Biochemistry, 35, 11945-11950.
[Rogers 1997] Rogers, K.S.; Rodwell, V.W.; Geiger, P. Active form of Pseudomonas mevalonii 3-hydroxy-3-methylglutaryl coenzyme A reductase (1997), Biochem. Mol. Med., 61, 114-120.
[Ayora-Talavera 2002] Ayora-Talavera, T.; Chappell, J.; Lozoya-Gloria, E.; Loyola-Vargas, V.M. Overexpression in Catharanthus roseus hairy roots of a truncated hamster 3-hydroxy-3-methylglutaryl-CoA reductase gene (2002), Appl. Biochem. Biotechnol., 97, 135-145.
[Azenabor 2007] Azenabor, A.A.; Kennedy, P.; Balistreri, S. Chlamydia trachomatis Infection of Human Trophoblast Alters Estrogen and Progesterone Biosynthesis: an insight into role of infection in pregnancy sequelae (2007), Int. J. Med. Sci., 4, 223-231.
[Shirai 2007] Shirai, N.; Suzuki, H. Effect of docosahexaenoic acid on brain 3-hydroxy-3-methylglutaryl-coenzyme A reductase activity in male ICR mice (2007), J. Nutr. Biochem., 18, 488-494.
[Kevei 2007] Kevei, Z.; Lougnon, G.; Mergaert, P.; Horvath, G.V.; Kereszt, A.; Jayaraman, D.; Zaman, N.; Marcel, F.; Regulski, K.; Kiss, G.B.; Kondorosi, A.; Endre, G.; Kondorosi, E.; Ane, J. 3-hydroxy-3-methylglutaryl coenzyme a reductase1 interacts with NORK and is crucial for nodulation in Medicago truncatula (2007), Plant Cell, 19, 3974-3989.
[Perchellet 2009] Perchellet, J.P.; Perchellet, E.M.; Crow, K.R.; Buszek, K.R.; Brown, N.; Ellappan, S.; Gao, G.; Luo, D.; Minatoya, M.; Lushington, G.H. Novel synthetic inhibitors of 3-hydroxy-3-methylglutaryl-coenzyme A (HMG-CoA) reductase activity that inhibit tumor cell proliferation and are structurally unrelated to existing statins (2009), Int. J. Mol. Med., 24, 633-643.
[Yu 2009] Yu, Q.; Liu, L.; Wang, Y. Expression of low-density lipoprotein receptors and hydroxy methylglutaryl-coenzyme A-reductase in human pterygium (2009), Int. J. Ophthal., 9, 284-285.
[Martini 2009] Martini, C.; Trapani, L.; Narciso, L.; Marino, M.; Trentalance, A.; Pallottini, V. 3-Hydroxy 3-methylglutaryl coenzyme A reductase increase is essential for rat muscle differentiation (2009), J. Cell. Physiol., 220, 524-530.
[Slotta 2009] Slotta, J.; Laschke, M.; Wang, Y.; Schilling, M.; Menger, M.; Thorlacius, H. Inhibition of 3-hydroxy-3-methyl-glutaryl-coenzyme a reductase reduces leukocyte recruitment and hepatocyte apoptosis in endotoxin-induced liver injury (2009), J. Investig. Med., 57, 645-649.
[Ma 2011] Ma, S.M.; Garcia, D.E.; Redding-Johanson, A.M.; Friedland, G.D.; Chan, R.; Batth, T.S.; Haliburton, J.R.; Chivian, D.; Keasling, J.D.; Petzold, C.J.; Lee, T.S.; Chhabra, S.R. Optimization of a heterologous mevalonate pathway through the use of variant HMG-CoA reductases (2011), Metab. Eng., 13, 588-597.
[Schwarz 2014] Schwarz, B.H.; Driver, J.; Peacock, R.B.; Dembinski, H.E.; Corson, M.H.; Gordon, S.S.; Watson, J.M. Kinetic characterization of an oxidative, cooperative HMG-CoA reductase from Burkholderia cenocepacia (2014), Biochim. Biophys. Acta, 1844, 457-464.
[Ragwan 2018] Ragwan, E.R.; Arai, E.; Kung, Y. New Crystallographic snapshots of large domain movements in bacterial 3-hydroxy-3-methylglutaryl coenzyme A reductase (2018), Biochemistry, 57, 5715-5725 .
[Peacock 2019] Peacock, R.B.; Hicks, C.W.; Walker, A.M.; Dewing, S.M.; Lewis, K.M.; Abboud, J.C.; Stewart, S.W.A.; Kang, C.; Watson, J.M. Structural and functional characterization of dynamic oligomerization in Burkholderia cenocepacia HMG-CoA reductase (2019), Biochemistry, 58, 3960-3970 .
[Lammi 2019] Lammi, C.; Arnoldi, A.; Aiello, G. Soybean peptides exert multifunctional bioactivity modulating 3-hydroxy-3-methylglutaryl-CoA reductase and dipeptidyl peptidase-IV targets in vitro (2019), J. Agric. Food Chem., 67, 4824-4830 .
[Li 2020] Li, T.; Liu, G.S.; Zhou, W.; Jiang, M.; Ren, Y.H.; Tao, X.Y.; Liu, M.; Zhao, M.; Wang, F.Q.; Gao, B.; Wei, D.Z. Metabolic engineering of Saccharomyces cerevisiae to overproduce squalene (2020), J. Agric. Food Chem., 68, 2132-2138 .